# cathepsin L
EC 3.4.22.15
Class: Hydrolases > Acting on peptide bonds (peptidases) > Cysteine endopeptidases
Also called: Aldrichina grahami cysteine proteinase

[Reaction]
Similar to that of papain. As compared to cathepsin B, cathepsin L exhibits higher activity towards protein substrates, but has little activity on Z-Arg-Arg-NHMec, and no peptidyl-dipeptidase activity

[Comment]
A lysosomal enzyme in peptidase family C1 (papain family) that is readily inhibited by the diazomethane inhibitor Z-Phe-Phe-CHN2 or the epoxide inhibitor E-64

[Orthologs]
cathepsin L (CTSL, K01365): human CTSL

[History]
EC 3.4.22.15 created 1978 (EC 3.4.99.19 created 1972, incorporated 1981)

[References]
Barrett AJ and Kirschke H. Cathepsin B, Cathepsin H, and cathepsin L. Methods Enzymol 80 Pt C:535-61 (1981) PMID:7043200
Barrett AJ et al. Lysosomal cysteine proteinases. ISI Atlas of Science Biochemistry 1:256-260 (1988)
Joseph LJ et al. Complete nucleotide and deduced amino acid sequences of human and murine preprocathepsin L. An abundant transcript induced by transformation of fibroblasts. J Clin Invest 81:1621-9 (1988) PMID:2835398
Kirschke H et al. Active center differences between cathepsins L and B: the S1 binding region. FEBS Lett 228:128-30 (1988) PMID:3342870
